HC-067047
Mus musculus, Comparative Toxicogenomics Database, MeSH C573308

HC-067047 results in decreased activity of protein:
- Trpv4 (PMID 29658714)
